Relations of Homo sapiens RPA1 in PhosphoSitePlus, through Pathway Commons

RPA1 has its phosphorylation controlled by AURKB [PMID 18669648, 20068231, 21406692, 21712546, 21857030, 22617229 and 10 more].